N-Methyl-3,4-methylenedioxyamphetamine
Rattus norvegicus, Comparative Toxicogenomics Database, MeSH D018817

N-Methyl-3,4-methylenedioxyamphetamine results in decreased expression of mRNA:
- Abhd1, Acat1, Actr2, Acvr1c, Adcy8, Adgrl1, Adgrl2, Aff4, Akap5, Akr7a2, Alcam, Alkbh8, Amd1, Ammecr1l, Ankrd27, Apoe, Arhgef9, Armc5, Arpc3, Arpin, Asah1, Ash1l, Atp1a1, Atp2b1, Atp2b3, Atp6v1g3, Babam1, Banp, Basp1, Bcap31, Birc6, Bmpr2, Camk2b, Camk2g, Camk2n1, Carnmt1, Cbl, Ccdc127, Cct5, Cd47, Cdh22, Cdh8, Cdh9, Cdk14, Cdkl1, Cdyl2, Celf4, Celf6, Clcc1, Clip4, Clns1a, Cnr1, Col1a2, Cox19, Cox6c, Cpd, Cpeb1, Cpsf2, Cpt2, Csde1, Cst3, Cxxc4, Cyfip1, Dab2, Dcc, Ddx6, Dele1, Dlgap4, Dnajb14, Dnmt3a, Drap1, Dtx2, Dusp3, Dusp8, Ednrb, Eif4a1, Eif4e3, Eml5, Enpp1, Entpd5, Epha5, Faf2, Tent5a, Fap, Gas6, Gas7, Gask1b, Gatc, Gda, Gna11, Gnao1, Gng8, Gpatch4, Gpm6a, Gramd1b, Gria3, Grin2b, Hhip, Hsd17b7, Hsf2, Hsp90aa1, Id2, Igf2, Igsf1, Ipo5, Itga1, Itga4, Kalrn, Kcnc2, Kcnd2, Kcnk2, Kdelr1, Kdsr, Klf13, Klf5, Klf9, Klhl35, Klhl42, Lhpp, Lpar4, Lrp6, Lrrc4c, Lsamp, Lzts1, Magi2, Mdh1, Med19, Mfhas1, Slc33a2, Mgll, Mmadhc, Mpv17l, Mtdh, Mtmr9, Mycl, Myo5a, N4bp1, Ndrg2, Ndufaf5, Negr1, Nfix, Nop58, Ntrk2, Ntrk3, Nudt15, Ola1, P4hb, Pabpc1, Pals2, Pbx3 (PMID 30071829)
- Pcdh17, Pdap1, Pde4a, Pdpk1, Pex5l, Phf20, Pink1, Plag1, Plcxd3, Plxdc2, Poldip2, Pomgnt1, Prickle2, Prkg1, Prps2, Psma6, Rab14, Rae1, Rala, Ranbp1, Rbbp6, Rbm25, Rcn3, Reep5, Rexo4, Rfc3, Rfx7, Rgs17, Rgs4, Rimbp2, Rnf125, Rps3a, Rps6ka5, Runx1t1, Scaf8, Scap, Scg5, Scpep1, Sephs2, Septin5, Serbp1, Serpine2, Sfxn5, Sil1, Slc1a3, Slc38a6, Slc4a4, Slc5a3, Slc6a6, Slco1a5, Slitrk3, Snx16, Sorcs3, Srsf11, Sspn, Stmn2, Stmn3, Ston2, Sv2b, Synj2, Tacc1, Tcf4, Tenm4, Thoc2, Thrb, Timm17al1, Tmem74, Tmem87b, Tmem97, Tnfsf15, Tnr, Trps1, Tspyl1, Ttr, Ube2b, Usp45, Vps29, Wdfy1, Wnt4, Xpo4, Xrn1, Yipf2, Zfp24 (PMID 30071829)
- Nos1, Slc6a4 (PMID 16054768)
- Gja1 (PMID 23747752)
- Nr1i2 (PMID 21402137)
- Penk (PMID 15661373)
- Pfkp (PMID 28087314)

N-Methyl-3,4-methylenedioxyamphetamine results in increased expression of mRNA:
- Abca17, Actl11, Actl9b, Adam23, Adgrb2, Ankrd55, Arl5a, Dcph1, Atcay, Atf4, Btc, Btk, Cabp7, Camk1g, Camk2n2, Capn15, Ccdc112, Ccdc69, Cd3e, Cd3g, Cebpb, Chi3l1, Chpf, Chuk, Clec3a, Cnot6l, Col27a1, Colec10, Cpm, Crk, Ctbp2, Cts8l1, Dao, Dctn4, Dnaaf2, Dnajb5, Dram2, Dstn, Elf2, Fam107a, Fbxl7, Fcer2, Fech, Fgf5, Gabre, Gba3, Gigyf1, Gnaz, Gorasp2, Grin2b, Hsd11b1, Igsf7, Ing4, Isca1, Kctd1, Klf1, Kpna4, Lcn8, Lipt2, Litaf, Lmtk2, Lrrc10b, Mafb, Mamdc4, Map1b, Map1lc3b, Mapk4, Mcm4, Mcu, Mkrn1, Nck2, Nherf1, Ninj1, Notch1, Nrap, Olr1024, Or12e8, Or13a27b, Or1e1e, Or2a14, Or4s2, Or51b6b, Or5b123, Or5d37, Or5l13, Or5t18, Or5w18, Or8b8, Or9r3b, Oscar, Pank2, Pcdhac2, Phospho2, Pmp22, Pon1, Ppm1e, Ppp1r9b, Ppp3ca, Pptc7, Prss23, Rab11fip3, Rgl3, Rpf1, Rxfp1, Sec22b, Sema5b, Sertad4, Sf1, Sh3bp5, Six1, Slc10a3, Slc25a36, Slc6a5, Sntb1, Spire2, St3gal2, Stard8, Stip1, Tacr3, Tanc1, Tango6, Tas1r1, Thnsl1, Tlr12, Tmem237, Tmtc1, Tnfrsf25, Trappc6b, Trib2, Trim21, Uhrf1, Usp4, Vav3, Vom1r38, Vom1r58, Vom1r74, Wdr48, Wfdc12, Zbed3, Zfp36l2, Zfp37, Zfp444, Zfp455, Zhx2 (PMID 30071829)
- Eif4g2, Jun (PMID 10336889)
- Gfpt1, Gja1 (PMID 28087314)
- Nts, Pdyn (PMID 15661373)
- Fos (PMID 10521585)
- Gstp1 (PMID 21871945)

N-Methyl-3,4-methylenedioxyamphetamine affects the expression of mRNA:
- Camk2g, Cmip, Ddah1, Epb41l4a, Epha4, Fhip2a, Frmpd4, Gsk3b, Iws1, Kcng1, Mafg, Nkiras1, Pou3f2, Ppip5k2, Prkg2, Pum1, Sipa1l1, Slu7, Tpp1, Ubn2, Zfp583 (PMID 30071829)

N-Methyl-3,4-methylenedioxyamphetamine results in decreased expression of protein:
- Bax, Fadd, Gad2, Htr2a, Htr2c, Nefh, Nefl, Nefm (PMID 26068050)
- Cdh2, Gja1 (PMID 23747752)
- Mapk1, Mapk3 (PMID 24223797)
- Bdnf (PMID 27373168)
- Npy (PMID 17910739)
- Ntrk2 (PMID 28167133)
- Slc6a4 (PMID 16054768)

N-Methyl-3,4-methylenedioxyamphetamine results in increased expression of protein:
- Hspa1a, Hspa1b (PMID 29105552)
- Lamp2, Sqstm1 (PMID 32186374)
- Aifm1 (PMID 22983118)
- Gfap (PMID 16489401)

N-Methyl-3,4-methylenedioxyamphetamine results in increased activity of protein:
- Casp3, Casp8 (PMID 22983118)
- Casp9 (PMID 27255387)

N-Methyl-3,4-methylenedioxyamphetamine results in decreased activity of protein:
- Aldh2 (PMID 19446252)
- Slc18a2 (PMID 29908239)

N-Methyl-3,4-methylenedioxyamphetamine affects the expression of protein:
- Ghrl, Lep (PMID 17910739)

N-Methyl-3,4-methylenedioxyamphetamine affects the expression of mRNA alternative form:
- Bcl2l1 (PMID 10336889)

N-Methyl-3,4-methylenedioxyamphetamine results in decreased phosphorylation of protein:
- Creb1 (PMID 28167133)

N-Methyl-3,4-methylenedioxyamphetamine results in increased expression of protein alternative form:
- Ctsb (PMID 32186374)

N-Methyl-3,4-methylenedioxyamphetamine results in increased phosphorylation of protein:
- Gja1 (PMID 23747752)

N-Methyl-3,4-methylenedioxyamphetamine results in increased secretion of protein:
- Nppa (PMID 21827841)

N-Methyl-3,4-methylenedioxyamphetamine results in decreased cleavage of protein:
- Parp1 (PMID 26068050)

Interactions in context:
- [N-Methyl-3,4-methylenedioxyamphetamine results in decreased activity of ALDH2 protein] which results in increased abundance of Acetaldehyde (PMID 19446252)
- [N-Methyl-3,4-methylenedioxyamphetamine results in decreased activity of ALDH2 protein] which results in increased susceptibility to Ethanol (PMID 19446252)
- [N-Methyl-3,4-methylenedioxyamphetamine co-treated with arachidonylcyclopropylamide co-treated with 2-Amino-5-phosphonovalerate] results in decreased expression of BDNF protein (PMID 28167133)
- COMT protein affects the metabolism of and affects the susceptibility to N-Methyl-3,4-methylenedioxyamphetamine (PMID 24591155)
- [N-Methyl-3,4-methylenedioxyamphetamine co-treated with arachidonylcyclopropylamide co-treated with 2-Amino-5-phosphonovalerate] results in decreased phosphorylation of CREB1 protein (PMID 28167133)
- N-Methyl-3,4-methylenedioxyamphetamine results in decreased expression of and results in decreased activity of CTSB protein (PMID 32186374)
- N-Methyl-3,4-methylenedioxyamphetamine results in decreased expression of and results in decreased activity of CTSD protein (PMID 32186374)
- Caffeine inhibits the reaction [N-Methyl-3,4-methylenedioxyamphetamine promotes the reaction [Spiperone binds to DRD2 protein]] (PMID 16889759)
- N-Methyl-3,4-methylenedioxyamphetamine promotes the reaction [Spiperone binds to DRD2 protein] (PMID 16889759)
- [Morphine co-treated with N-Methyl-3,4-methylenedioxyamphetamine] affects the expression of FOS (PMID 10814832)
- N-Methyl-3,4-methylenedioxyamphetamine inhibits the reaction [sulforaphane results in increased expression of GCLC mRNA] (PMID 21871945)
- N-Methyl-3,4-methylenedioxyamphetamine inhibits the reaction [sulforaphane results in increased expression of GSTP1 mRNA] (PMID 21871945)
- sulforaphane inhibits the reaction [N-Methyl-3,4-methylenedioxyamphetamine results in increased expression of GSTP1 mRNA] (PMID 21871945)
- N-Methyl-3,4-methylenedioxyamphetamine inhibits the reaction [Dronabinol results in decreased expression of HCRT mRNA] (PMID 24223797)
- HTR2A protein affects the susceptibility to N-Methyl-3,4-methylenedioxyamphetamine (PMID 22983118)
- NOS1 protein results in increased susceptibility to N-Methyl-3,4-methylenedioxyamphetamine (PMID 16054768)
- N-Methyl-3,4-methylenedioxyamphetamine inhibits the reaction [Pregnenolone Carbonitrile results in increased activity of NR1I2 protein] (PMID 21402137)
- N-Methyl-3,4-methylenedioxyamphetamine inhibits the reaction [sulforaphane results in decreased expression of NR1I2 mRNA] (PMID 21871945)
- sulforaphane inhibits the reaction [N-Methyl-3,4-methylenedioxyamphetamine results in decreased expression of NR1I2 mRNA] (PMID 21871945)
- [N-Methyl-3,4-methylenedioxyamphetamine co-treated with arachidonylcyclopropylamide co-treated with 2-Amino-5-phosphonovalerate] results in decreased expression of NTRK2 protein (PMID 28167133)
- 2H-Benzo(a)quinolizin-2-ol, 2-Ethyl-1,3,4,6,7,11b-hexahydro-3-isobutyl-9,10-dimethoxy- inhibits the reaction [N-Methyl-3,4-methylenedioxyamphetamine results in decreased expression of SLC6A4 protein] (PMID 25370842)
- SLC6A4 gene mutant form results in decreased susceptibility to N-Methyl-3,4-methylenedioxyamphetamine (PMID 24595820)
- TAAR1 protein results in increased uptake of N-Methyl-3,4-methylenedioxyamphetamine (PMID 30776375)

Effects on cell and tissue processes:
- N-Methyl-3,4-methylenedioxyamphetamine results in increased activation of cysteine-type endopeptidase activity involved in apoptotic process, in Hepatocytes (PMID 27255387)
- N-Methyl-3,4-methylenedioxyamphetamine results in increased apoptotic process, in Testis, Leydig Cells, Seminiferous Epithelium (PMID 29105552)
- 3-methyladenine inhibits the reaction [N-Methyl-3,4-methylenedioxyamphetamine results in increased autophagosome assembly], in Serotonergic Neurons, Cells, Cultured (PMID 26610922)
- bafilomycin A1 promotes the reaction [N-Methyl-3,4-methylenedioxyamphetamine results in increased autophagosome assembly], in Serotonergic Neurons, Cells, Cultured (PMID 26610922)
- N-Methyl-3,4-methylenedioxyamphetamine results in increased autophagosome assembly, in Serotonergic Neurons, Cells, Cultured (PMID 26610922)
- Sirolimus promotes the reaction [N-Methyl-3,4-methylenedioxyamphetamine results in increased autophagosome assembly], in Serotonergic Neurons, Cells, Cultured (PMID 26610922)
- 3-methyladenine inhibits the reaction [N-Methyl-3,4-methylenedioxyamphetamine results in increased cell death], in Serotonergic Neurons, Cells, Cultured (PMID 26610922)
- bafilomycin A1 promotes the reaction [N-Methyl-3,4-methylenedioxyamphetamine results in increased cell death], in Serotonergic Neurons, Cells, Cultured (PMID 26610922)
- N-Methyl-3,4-methylenedioxyamphetamine results in increased cell death, in Serotonergic Neurons, Cells, Cultured (PMID 26610922)
- Sirolimus promotes the reaction [N-Methyl-3,4-methylenedioxyamphetamine results in increased cell death], in Serotonergic Neurons, Cells, Cultured (PMID 26610922)
- N-Methyl-3,4-methylenedioxyamphetamine results in decreased cell proliferation in forebrain, in Hippocampus (PMID 27373168)
- N-Methyl-3,4-methylenedioxyamphetamine results in decreased cellular metabolic process, in Cerebral Cortex, Neurons, Cells, Cultured (PMID 32186374)
- 2H-Benzo(a)quinolizin-2-ol, 2-Ethyl-1,3,4,6,7,11b-hexahydro-3-isobutyl-9,10-dimethoxy- inhibits the reaction [N-Methyl-3,4-methylenedioxyamphetamine results in increased locomotory behavior] (PMID 25370842)
- N-Methyl-3,4-methylenedioxyamphetamine results in increased locomotory behavior (PMID 25370842)
- N-Methyl-3,4-methylenedioxyamphetamine affects locomotory exploration behavior (PMID 24595820)
- N-Methyl-3,4-methylenedioxyamphetamine metabolite results in increased microglial cell activation, in Hippocampus, Microglia (PMID 24299738)
- N-Methyl-3,4-methylenedioxyamphetamine results in increased microglial cell activation, in Parietal Lobe, Microglia (PMID 24299738)
- N-Methyl-3,4-methylenedioxyamphetamine results in decreased negative regulation of meiotic cell cycle, in Oocytes, Cells, Cultured (PMID 28087314)
- N-Methyl-3,4-methylenedioxyamphetamine affects negative regulation of serotonin uptake, in Brain, Synaptosomes, Cells, Cultured (PMID 24211539)
- 3-methyladenine inhibits the reaction [N-Methyl-3,4-methylenedioxyamphetamine results in decreased neuron projection], in Serotonergic Neurons, Cells, Cultured (PMID 26610922)
- N-Methyl-3,4-methylenedioxyamphetamine results in decreased neuron projection, in Serotonergic Neurons, Cells, Cultured (PMID 26610922)
- N-Methyl-3,4-methylenedioxyamphetamine results in increased positive regulation of cell death, in Hippocampus (PMID 27373168)
- Ceftriaxone inhibits the reaction [N-Methyl-3,4-methylenedioxyamphetamine results in increased positive regulation of glutamate secretion, neurotransmission], in Hippocampus, Extracellular Space (PMID 27773601)
- N-Methyl-3,4-methylenedioxyamphetamine results in increased positive regulation of glutamate secretion, neurotransmission, in Hippocampus, Extracellular Space (PMID 27773601)
- 2H-Benzo(a)quinolizin-2-ol, 2-Ethyl-1,3,4,6,7,11b-hexahydro-3-isobutyl-9,10-dimethoxy- inhibits the reaction [N-Methyl-3,4-methylenedioxyamphetamine results in increased positive regulation of heat generation], in Body Regions (PMID 25370842)
- 2H-Benzo(a)quinolizin-2-ol, 2-Ethyl-1,3,4,6,7,11b-hexahydro-3-isobutyl-9,10-dimethoxy- promotes the reaction [N-Methyl-3,4-methylenedioxyamphetamine results in increased positive regulation of heat generation] (PMID 30923810)
- N-Methyl-3,4-methylenedioxyamphetamine results in increased positive regulation of heat generation, in Body Regions (PMID 25370842)
- N-Methyl-3,4-methylenedioxyamphetamine results in increased positive regulation of heat generation (PMID 30923810)
- Ceftriaxone inhibits the reaction [N-Methyl-3,4-methylenedioxyamphetamine results in increased positive regulation of neuron death], in Dentate Gyrus, GABAergic Neurons (PMID 27773601)
- Ceftriaxone inhibits the reaction [N-Methyl-3,4-methylenedioxyamphetamine results in increased positive regulation of neuron death], in CA1 Region, Hippocampal, GABAergic Neurons (PMID 27773601)
- Ceftriaxone inhibits the reaction [N-Methyl-3,4-methylenedioxyamphetamine results in increased positive regulation of neuron death], in CA3 Region, Hippocampal, GABAergic Neurons (PMID 27773601)
- Dizocilpine Maleate inhibits the reaction [N-Methyl-3,4-methylenedioxyamphetamine results in increased positive regulation of neuron death], in Dentate Gyrus, GABAergic Neurons (PMID 27773601)
- Dizocilpine Maleate inhibits the reaction [N-Methyl-3,4-methylenedioxyamphetamine results in increased positive regulation of neuron death], in CA1 Region, Hippocampal, GABAergic Neurons (PMID 27773601)
- Dizocilpine Maleate inhibits the reaction [N-Methyl-3,4-methylenedioxyamphetamine results in increased positive regulation of neuron death], in CA3 Region, Hippocampal, GABAergic Neurons (PMID 27773601)
- N-Methyl-3,4-methylenedioxyamphetamine results in increased positive regulation of neuron death, in CA1 Region, Hippocampal, GABAergic Neurons (PMID 27773601)
- N-Methyl-3,4-methylenedioxyamphetamine results in increased positive regulation of neuron death, in CA3 Region, Hippocampal, GABAergic Neurons (PMID 27773601)
- Ceftriaxone inhibits the reaction [N-Methyl-3,4-methylenedioxyamphetamine results in increased positive regulation of response to drug], in Brain (PMID 27773601)
- Ceftriaxone inhibits the reaction [[N-Methyl-3,4-methylenedioxyamphetamine results in increased positive regulation of response to drug] which results in increased susceptibility to Kainic Acid], in Brain (PMID 27773601)
- Dizocilpine Maleate inhibits the reaction [N-Methyl-3,4-methylenedioxyamphetamine results in increased positive regulation of response to drug], in Brain (PMID 27773601)
- Dizocilpine Maleate inhibits the reaction [[N-Methyl-3,4-methylenedioxyamphetamine results in increased positive regulation of response to drug] which results in increased susceptibility to Kainic Acid], in Brain (PMID 27773601)
- N-Methyl-3,4-methylenedioxyamphetamine results in increased positive regulation of response to drug, in Brain (PMID 27773601)
- [N-Methyl-3,4-methylenedioxyamphetamine results in increased positive regulation of response to drug] which results in increased susceptibility to Kainic Acid, in Brain (PMID 27773601)
- N-Methyl-3,4-methylenedioxyamphetamine results in increased reactive nitrogen species metabolic process, in Hepatocytes (PMID 27255387)
- N-Methyl-3,4-methylenedioxyamphetamine affects regulation of heat generation, in Peritoneal Cavity (PMID 24595820)
- 2H-Benzo(a)quinolizin-2-ol, 2-Ethyl-1,3,4,6,7,11b-hexahydro-3-isobutyl-9,10-dimethoxy- inhibits the reaction [N-Methyl-3,4-methylenedioxyamphetamine affects regulation of serotonin secretion], in Corpus Striatum (PMID 25370842)
- N-Methyl-3,4-methylenedioxyamphetamine affects regulation of serotonin secretion, in Corpus Striatum (PMID 25370842)
- N-Methyl-3,4-methylenedioxyamphetamine results in increased serotonin secretion, neurotransmission, in Frontal Lobe (PMID 24595820)
- N-Methyl-3,4-methylenedioxyamphetamine affects transmission of nerve impulse, in Central Amygdaloid Nucleus (PMID 28167133)
- [N-Methyl-3,4-methylenedioxyamphetamine co-treated with arachidonylcyclopropylamide co-treated with 2-Amino-5-phosphonovalerate] affects transmission of nerve impulse, in Central Amygdaloid Nucleus (PMID 28167133)
